MNXR167200: 2-alkenal reductase (NADP(+))

Reaction: 1-nitrocyclohexene + H(+) + NADPH = NADP(+) + 1-nitrocyclohexan
Mass and charge balanced.
EC numbers: 1.3.1.102 (2-alkenal reductase (NADP(+)))

The same reaction in each source database:
- Rhea 36731: 1-nitrocyclohexan + NADP(+) = 1-nitrocyclohexene + NADPH + H(+)
